pathway: Nitrogen metabolism

ModelSEED model template for microbial. Each reaction is followed by the functional roles that bring it into a model.

NAD + 2 L-Glutamate <=> NADH + 2-Oxoglutarate + L-Glutamine + H+ (rxn00069; conditional)
NADP + 2 L-Glutamate <=> NADPH + 2-Oxoglutarate + L-Glutamine + H+ (rxn00085; conditional)
  requires: Glutamate synthase [NADPH] small chain (EC 1.4.1.13) AND Glutamate synthase [NADPH] large chain (EC 1.4.1.13)
H2O + NAD + L-Glutamate <=> NADH + NH3 + 2-Oxoglutarate + H+ (rxn00182; conditional)
  requires: NAD-specific glutamate dehydrogenase (EC 1.4.1.2), large form OR NAD-specific glutamate dehydrogenase (EC 1.4.1.2) OR NAD-specific glutamate dehydrogenase (EC 1.4.1.2), eukaryotic type OR glutamate dehydrogenase [NAD(P)+] (EC 1.4.1.3)
H2O + NADP + L-Glutamate <=> NADPH + NH3 + 2-Oxoglutarate + H+ (rxn00184; conditional)
  requires: NADP-specific glutamate dehydrogenase (EC 1.4.1.4)
H+ + H2CO3 <=> H2O + CO2 (rxn00102; conditional)
  requires: Carbonic anhydrase 2 (EC 4.2.1.1) OR Carbonic anhydrase (EC 4.2.1.1) OR carbonate dehydratase (EC 4.2.1.1)
H2O + NAD + NH3 <=> NADH + 2 H+ + Hydroxylamine (rxn00109; conditional)
  requires: hydroxylamine reductase (EC 1.7.99.1)
H2O + 2 ATP + CO2 + NH3 <=> 2 ADP + Phosphate + 3 H+ + Carbamoylphosphate (rxn00113; conditional)
ATP + Carbamate <=> ADP + Carbamoylphosphate (rxn01016; conditional)
2 H2O + H+ + R-CN <=> NH3 + Carboxylic acid (rxn00388; conditional)
  requires: arylacetonitrilase (EC 3.5.5.5)
H2O + Cytochrome c3+ + NO <=> Nitrite + Cytochrome c2+ (rxn00567; conditional)
  requires: Cytochrome cd1 nitrite reductase (EC:1.7.2.1)
3 NADH + 4 H+ + Nitrite => 2 H2O + 3 NAD + NH3 (rxn00568; conditional)
  requires: Nitrite reductase probable electron transfer 4Fe-S subunit (EC 1.7.1.4) OR Nitrite reductase probable [NAD(P)H] subunit (EC 1.7.1.4) OR (Assimilatory nitrate reductase large subunit (EC:1.7.99.4) AND Nitrite reductase [NAD(P)H] large subunit (EC 1.7.1.4) AND Nitrite reductase [NAD(P)H] small subunit (EC 1.7.1.4))
H2O + NAD + Nitrite <=> NADH + 2 H+ + Nitrate (rxn00571; conditional)
3 NADPH + 4 H+ + Nitrite => 2 H2O + 3 NADP + NH3 (rxn00569; conditional)
  requires: Nitrite reductase [NAD(P)H] large subunit (EC 1.7.1.4) OR Nitrite reductase probable electron transfer 4Fe-S subunit (EC 1.7.1.4) OR Nitrite reductase probable [NAD(P)H] subunit (EC 1.7.1.4) OR Nitrite reductase [NAD(P)H] small subunit (EC 1.7.1.4)
H2O + NADP + Nitrite <=> NADPH + 2 H+ + Nitrate (rxn00572; conditional)
NADH + H+ + 2 NO <=> H2O + NAD + Nitrous oxide (rxn01806; conditional)
  requires: Nitric-oxide reductase subunit C (EC 1.7.99.7) OR Nitric-oxide reductase subunit B (EC 1.7.99.7)
H+ + H2CO3 + Cyanate <=> CO2 + Carbamate (rxn02529; conditional)
  requires: Cyanate hydratase (EC 4.2.1.104)
2 H+ + Carbamate <=> CO2 + NH3 (rxn05064; conditional)
  requires: Cyanate hydratase (EC 4.2.1.104)
2 H2O + NH3 + 6 Cytochrome c3+ <=> H+ + Nitrite + 6 Cytochrome c2+ (rxn03978; conditional)
  requires: Cytochrome c552 precursor (EC 1.7.2.2) OR nitrite reductase (cytochrome; ammonia-forming) (EC 1.7.2.2)
H2O + NO + Oxidized azurin <=> H+ + Nitrite + Reduced azurin (rxn05890; conditional)
  requires: Copper-containing nitrite reductase (EC 1.7.2.1)
3 H+ + Nitrate + 2 Ferrocytochrome <=> H2O + Nitrite + 2 Ferricytochrome (rxn11973; conditional)
NADPH + H+ + 2 NO => H2O + NADP + Nitrous oxide (rxn16283; conditional)
NH3 + 2 H+ + NO + 3 e- <=> H2O + Hydrazine (rxn16640; gapfilling)
NO + Azide <=> N2 + Nitrous oxide (rxn16649; conditional)
16 H2O + 16 ATP + N2 + 8 Reducedferredoxin <=> 16 ADP + 16 Phosphate + 2 NH3 + 6 H+ + 8 Oxidizedferredoxin + H2 (rxn06874; conditional)
  requires: Nitrogenase (vanadium-iron) delta chain (EC 1.18.6.1) OR Nitrogenase (vanadium-iron) alpha chain (EC 1.18.6.1) OR Nitrogenase (iron-iron) delta chain (EC 1.18.6.1) OR Nitrogenase (iron-iron) reductase and maturation protein AnfH OR Nitrogenase (molybdenum-iron) alpha chain (EC 1.18.6.1) OR Nitrogenase (molybdenum-iron) beta chain (EC 1.18.6.1) OR Nitrogenase (molybdenum-iron) reductase and maturation protein NifH OR Nitrogenase (iron-iron) alpha chain (EC 1.18.6.1) OR Nitrogenase (iron-iron) beta chain (EC 1.18.6.1) OR Nitrogenase (vanadium-iron) beta chain (EC 1.18.6.1)
2 H2O + NH3 + 6 Oxidizedferredoxin <=> 7 H+ + Nitrite + 6 Reducedferredoxin (rxn05893; conditional)
  requires: Ferredoxin--nitrite reductase (EC 1.7.7.1)
NH3 + NO => H2O + Nitrous oxide (rxn16650; conditional)
H2O + ATP + N2 + 6 Reduced flavodoxin <=> ADP + Phosphate + 2 NH3 + 6 Oxidized flavodoxin (rxn15526; gapfilling)